KAR4 regulon (part 1 of 2)
Saccharomyces cerevisiae S288c, YEASTRACT+

Systematic name: YCL055W
Product: Kar4p
Targets: 3320 genes: 108 with DNA binding evidence, 3277 with expression evidence, 65 with both
Sign: positive means that the factor raises the gene's expression

EMSA (direct evidence; Lahav 2007, PMID 17101777). Strain S288c. Condition: in vitro. Genes bound (1):
KAR3

ChIP (direct evidence; Aymoz 2018, PMID 29695607). Strain W303. Condition: Yeast cultures were grown to early log phase (A660 0.4-0.6) and then subjected to 1 microM alfa-factor. Genes bound (2):
AGA1, FIG1

ChIP-exo (direct evidence; Rossi 2021, PMID 33692541). Strain BY4741. Condition: YPD medium, 25.C. Genes bound (108):
PBY1, TDP1, YBR225W, KAR4, FUS1, RVS161, RHB1, FIG2, RDI1, PCL2, AFR1, ARP10, YDR124W, SNU56, GIC2, HEH2, WBP1, CHD1, TOG1, PUG1, GYP8, STE2, ERV14, SCW11, STT3,
PSD2, CRH1, ELP2, LAM4, SAM35, STE12, MTC6, SPO12, PRP8, PRM5, YIL102C, XBP1, CAB2, BAR1, YIL014C-A, MNT3, YJL163C, JJJ2, FAR1, SSY5, PRM10, YJL107C, IME2, GEF1, HYM1,
PGM1, LHS1, STB6, YKR041W, UTH1, STU2, IES3, NRS1, APC9, ACE2, USB1, MCM5, MID2, FMP27, IMD4, PRM6, PRP39, MRPL3, KAR5, MSS11, CIK1, PEP5, FUS2, RNT1, FKS3,
WSC2, ERG24, PRM1, SEC2, CHS1, YNL146W, MFA2, YNL140C, THO2, INP52, AGA1, ZEO1, TOS7, TRE2, YOR289W, FAS2, PRM3, PRM4, KIP2, CCL1, MSS18, KAR3, RRP15, ARR3, FUS3,
FIG1, TEC1, POL30, YIR018C-A, MIN3, AMK1, YOL019W-A, YGL194C-A

Microarray analysis - wt vs TF mutant (indirect evidence; Lahav 2007, PMID 17101777). Strain S288c. Condition: Cells growing in YEPD growth medium treated with methanol for 90 minutes. Genes negatively regulated (4):
CDC6, SPC42, CDC5, SPC24

Microarray analysis - wt vs TF mutant (indirect evidence; Reimand 2010, PMID 20385592). Strain S288c. Condition: YPD medium; mid-log phase. Genes negatively regulated (1):
ABP140

Microarray analysis - wt vs TF mutant (indirect evidence; Reimand 2010, PMID 20385592). Strain S288c. Condition: YPD medium; mid-log phase. Genes positively regulated (1):
YAL042C-A

Northern blot - wt vs TF mutant (indirect evidence; Kurihara 1996, PMID 8754797). Strain MS10. Condition: alpha-factor. Genes positively regulated (1):
KAR3

Western blot - wt vs TF mutant (indirect evidence; Kurihara 1996, PMID 8754797). Strain MS10. Condition: alpha-factor. Genes positively regulated (1):
KAR3

Microarray analysis - wt vs TF mutant (indirect evidence; Lahav 2007, PMID 17101777). Strain S288c. Condition: Cells growing in YEPD growth medium treated with methanol for 90 minutes (control). Genes positively regulated (102):
SEO1, PHO5, RTC2, YBR209W, HMLALPHA1, YCL065W, KAR4, ATG22, YCL001W-A, FIG2, COS7, YDL196W, YDL094C, YDL062W, PRM7, YDR102C, TMN2, ECM18, VPS61, YDR222W, ECM11, YDR455C, YGL230C, YGL138C, YGR051C,
YGR107W, ECL1, YGR242W, ETP1, DOG1, SPL2, SDL1, PRM5, PRM2, DAL1, PAU15, NCA3, YJL022W, BNA1, BNA2, YJR079W, THI11, SSH4, YKL107W, YKL097C, OSI1, YKL030W, GTT2, YLL054C, UBI4,
SPO75, YLR030W, YLR125W, YLR297W, YLR302C, YLR311C, SPO77, YLR458W, YLR460C, YML131W, PHO84, ATR1, ADE17, YIM2, ADH6, SNO4, YNL319W, YNL205C, ATO2, YNR068C, GAS4, YOL131W, YOL079W, YOR008C-A, YOR029W,
DFG16, VAM10, ADE2, BAG7, FYV12, OSW1, MEK1, YOR379C, PHR1, PRM3, OYE3, YPL136W, MEI5, YPR177C, ARR2, PHO11, MOH1, UGA2, YBR013C, FIG1, GIP1, REG2, YBR051W, SIP4, YJL043W,
IRC18, YAL037C-A

Microarray analysis - wt vs TF mutant (indirect evidence; Lahav 2007, PMID 17101777). Strain S288c. Condition: Cells growing in YEPD growth medium treated with alpha factor for 90 minutes. Genes positively regulated (188):
TDA8, MMS4, ADH5, YSW1, ICS2, OM14, YBR292C, GFD2, HIS4, RNQ1, CIT2, YCR018C-A, AAD4, YDL211C, HEM3, GGC1, PCL2, BSC1, YDL032W, TRP1, YDR053W, RRP8, TRM1, BUD26, PHM6,
YDR290W, YDR340W, YDR360W, ARO10, HPT1, DIT1, TFB3, SPS1, RMD6, DLD3, AVT2, MMS21, SPC25, ISC1, HVG1, MXR1, FCY2, VHR2, MET6, RAD51, SHC1, FLO8, SWI4, YER119C-A, AAD16,
AAD6, HSP12, IRC7, MTO1, YGL235W, YGL204C, HOS2, IME4, YGL182C, RCK1, AMS1, YGK1, MPS2, MST27, SCW11, YGR035C, NQM1, YGR064W, ESP1, NSR1, PHO81, MPC3, BIO2, MCO14, HXT1,
ARO9, YHR140W, PEX18, QDR2, HIS5, YVH1, DCG1, HXT9, YJL218W, REE1, YJL213W, OPT1, ECM25, PRM10, YJL107C, GSH1, RRN7, YJL007C, SPC1, DMO1, YJR124C, YJR146W, HMS2, BAT2, YJR154W,
FRE2, SRY1, PMU1, PGM1, SRX1, YKL031W, SRP40, MHT1, MMP1, IRC19, RAD5, BMT6, YLR108C, PEP3, TOS4, BOP2, CDA2, YML133C, YML122C, VPS9, YML090W, IMD4, YMR057C, SNO1, SPG4,
SHH3, YMR135W-A, YMR153C-A, YMR187C, ICY1, CIK1, ADE4, PCL1, MET2, PDR16, ADE12, YNL134C, YNL109W, YNL105W, SUN4, YNL033W, KTR5, YNL028W, LYS9, PUL4, YOL160W, GRE2, YOL150C, MCH4, LDS2,
TOS7, YOL013W-A, RCL1, RPB11, RSB1, CRC1, RPO31, AFI1, YOR146W, SPR1, YOR225W, MUM3, YOR387C, SAM3, ACM1, DIP5, CUP9, PRM4, SSU1, ECM23, VTC3, IRC15, ICL2, CTR1, ARR3,
ECM1, CLN3, CYC3, MAK16, SEN34, ADE1, AAR2, FMP23, TAT1, POL30, YJL086C, HCA4, LYS20

Microarray analysis - wt vs TF mutant (indirect evidence; Lahav 2007, PMID 17101777). Strain S288c. Condition: Cells growing in YEPD growth medium treated with methanol for 90 minutes (control). Genes negatively regulated (72):
YBR089W, YBR090C, YBR113W, PEX34, YCR050C, YCR064C, MPH2, YDL242W, HO, CMR1, YDR344C, YDR442W, UGO1, YEL045C, YER181C, ZNF1, YFR056C, VEL1, SAE2, YGL074C, YGR079W, CLB6, YGR164W, BUB1, BRL1,
YIL102C, GAT4, YIR043C, YJL225C, YJL220W, YJL182C, SET2, JJJ2, YJR023C, YLR156W, YLR184W, YLR269C, YLR339C, YML083C, FET3, REC114, ADG3, YMR290W-A, DDI2, YNL089C, YOL166C, YOL162W, ARG8, ARG1, HST3,
YOR102W, HIS3, YOR203W, SPR2, YOR282W, SFG1, PAU21, VIK1, SPC29, YPL080C, SRL4, YPR076W, YPR150W, YPR197C, YAR062W, YAR070C, YBL070C, FUI1, YBR012C, ARG3, YPL276W, YBR219C

Microarray analysis - wt vs TF mutant (indirect evidence; Lahav 2007, PMID 17101777). Strain S288c. Condition: Cells growing in YEPD growth medium treated with alpha factor for 90 minutes. Genes negatively regulated (241):
YBR124W, SLI15, SSE2, DUR12, SDS24, HPC2, SHG1, DFP3, HSP30, KIN82, HBT1, FMP45, YDL221W, PRR2, YDL172C, MSH5, YDL114W, PHO2, NUR1, YDL016C, PST1, PDS1, HSP42, YDR193W, HSP78,
YDR274C, SUR2, ATP22, PDR15, STE14, YDR431W, ADA2, JIP4, PAC11, EUG1, YEL008W, BUD25, BIM1, YER079W, LDM1, AIM10, YER097W, SSA4, RTT105, CHD1, AGP3, MOB2, YFL032W, EPL1, YFL019C,
YFL012W, ROG3, PES4, ULI1, HXK1, PAU11, YGL193C, MND1, YRB30, RRT6, CDC20, MF(ALPHA)2, DUO1, YBP2, KAP122, YGR022C, DBF2, YGR115C, BTN2, RTA1, YGR226C, MGA1, MAL11, PAU12, COS8,
VMR1, WSC4, SPO11, ECM12, MED6, RTC3, PAL2, CHS7, PTH1, PAU14, SIM1, XBP1, RNR3, DFG10, ULP2, MPH1, VLD1, FLO11, YIR020C, MRS1, PAU1, IMA5, HSP150, CIS3, ROQ1,
SAG1, PEX39, YJR037W, KCH1, HOC1, JSN1, YJR128W, HXT16, YKL223W, YKL202W, STE3, TGL1, SLD2, CWP1, MIF2, UGP1, LAC1, FPT1, DBP7, DAL80, YKR041W, YSR3, SKG1, HSP104, AFB1,
YLR041W, NFG1, SRL2, EMP70, RAX2, YLR111W, NCW2, PNP1, CLB4, CRR1, MSC3, THI7, YLR255C, HAP1, PDR8, ECI1, CDA1, TMA10, ORM2, SKI2, PUN1, VPS36, ECM30, GMC2, NUP188,
YML089C, TUB1, YML084W, AIM32, CAT2, SRC1, MAC1, YMR085W, AIP1, SAS2, SIP18, GAD1, RSN1, ATR2, PFA3, CLA4, ALP1, BSC4, YNL266W, MGS1, YNL194C, PBR1, CUZ1, APP1, NIS1,
APJ1, YNL058C, SIS1, LST8, PPG1, BIO5, BIO3, PUL3, COS10, PAU20, INO4, YOL107W, YOL106W, IZH4, YOL037C, CSI2, AUS1, STD1, RKI1, RGS2, CIM1, MPC54, DCI1, PEX27, SLK19,
STE13, RCN2, DFR1, SRL1, YOR248W, HUA2, KAR9, HSP82, YIG1, APL5, MF(ALPHA)1, YPL185W, TCO89, SET6, SVS1, FRK1, HHO1, ALD6, DIG1, AEP3, HAL1, THI22, AXL1, GPH1, HDA3,
YAL037W, FRT2, YAR053W, KIP1, SAS3, EDE1, SHE1, FUS3, DSF2, NRG2, RDH54, TEC1, PRY3, MHP1, SNX4, YCL075W

Microarray analysis - WT vs TF Deletion (indirect evidence; Reimand 2010, PMID 20385592). Strain BY4741; S288C; R1158. Condition: Standard YPD conditions Dataset ewxtracted from The Longhorn Array Database (LAD). Transcription factor gene deletion. Genes positively regulated (168):
TEF2, ADH5, TBS1, GDT1, TSC10, SSH1, HMLALPHA1, YCL065W, KAR4, FUS1, LEU2, NFS1, ILV6, YCR013C, MATALPHA1, YIH1, SOL2, VCX1, ARP2, NOP1, HEM13, SED1, GIC2, SAM2, YDR541C,
UTR4, CHO1, GET2, YER152C, OXA1, TUB2, SAD1, YFR006W, CSS2, DUG1, YGL199C, VPS73, MF(ALPHA)2, YGL072C, RME1, YIP1, YGR176W, RNR4, SCW4, BGL2, ZUO1, YLF2, YHL005C, MRP4, THR1,
CHS7, GPI16, ERG9, UBP7, RRD1, PAN6, YIR016W, LYS1, CIS3, YJL118W, SAG1, YJR020W, TDA4, STE24, BAT2, HXT16, STE3, YKL177W, PIR1, AVT3, URB1, YKR012C, PRY2, UTH1, PTR2,
POM33, PSR1, AFB1, YLR041W, ERG3, ALT1, ICT1, SAM1, YLR302C, MET17, NMA1, YLR339C, RPP0, ELO3, YLR374C, CSR1, CCW14, MRPL4, YLR444C, ERG13, YML090W, TUB1, CMP2, OST6, ADH3,
YMR099C, RIM11, YMR181C, DSK2, ADH2, YNL337W, KRE1, BXI1, TOS6, PRM1, MET2, YIF1, DMA2, YNL057W, POR1, LAP2, YNR042W, MVD1, AGA1, YNR071C, PAU6, MCH4, MDY2, ADH1, DSC2,
LDS2, TOS7, TIR2, YOR019W, AKR2, YOR055W, RPL3, LPX1, WTM2, WTM1, ENV9, SRL1, YOR248W, SLY41, PYK2, MEK1, FEX2, CLN2, YAH1, YPL247C, RBD2, MF(ALPHA)1, SVS1, SSU1, CAM1,
PHO85, CMR3, BET2, ERV46, CYC3, FUN26, SYN8, CYS3, PRM9, YAR075W, HEK2, RPL4A, TIP1, PRY1, YGR109W-A, YIL082W-A, LYS21, YIL082W

Microarray analysis - WT vs TF Deletion (indirect evidence; Reimand 2010, PMID 20385592). Strain BY4741; S288C; R1158. Condition: Standard YPD conditions Dataset ewxtracted from The Longhorn Array Database (LAD). Transcription factor gene deletion. Genes negatively regulated (118):
SEC66, SPB1, BUD3, HMRA1, YCR097W-A, RPL35A, RPL41A, RPL35B, RPL41B, RPP1A, RPL31A, RPS29B, USO1, EMC10, SSS1, HTB1, PHM6, TIM11, ESF1, IAT4, ARO80, GUK1, MFA1, RPL27B, MNN1,
SBH2, ALD5, RPS26B, CCA1, STE2, BUD27, LPD1, GNA1, RPL29, RPS26A, AGA2, RPL24A, LEU1, RPS23A, RPL24B, TAF1, PXR1, TIM10, RPL27A, RPS27B, CUP1-1, NOP10, SPL2, RPL42B, RPC10,
BAT1, NUP159, EMC5, FAF1, BAR1, URM1, BUD19, RPS21B, RPL43B, URA1, STE6, ELF1, RPS27A, OAC1, RPS21A, SNF7, TRX1, FCF2, RPL22A, BUD28, RPL37A, RPS30A, GAS2, DIC1, YLR349W,
RPS29A, URA4, RPN13, ATP18, SPC2, IOC4, RPL36A, RPS10B, TIF11, ATX1, SUI1, RPL42A, YNL150W, PGA2, LSM7, YNL146W, CPT1, NOP15, TOM7, HHF2, NOP8, RIB4, RPL25, MDH2, ZEO1,
HSP10, TOM6, RPS30B, RPB10, YOR225W, ISU2, PUS7, TMA16, RPS10A, APL5, NOP53, YPL142C, YPL044C, NOP4, PRP45, LSM2, HHF1, TRL1

RNA-seq analysis - WT vs TF Deletion (indirect evidence; PMID 37490041). Strain FW1511. Condition: 8 h: RNA-seq performed under sporulation conditions in SK1 background. Overnight YPD cultures diluted to OD600 0.5 in pre-sporulation medium (SPS: 0.5% yeast extract, 1% peptone, 0.17% YNB, 1% potassium acetate, 0.5% ammonium sulfate, 1% glucose) for 16-18 h at 30°C. Washed and transferred to 1% potassium acetate (SPO medium) at OD600 1.9. Samples collected at 8 h post-transfer to SPO. Genes positively regulated (979):
PAU8, SEO1, FLO9, PBY1, CYC8, RAD16, LYS2, MRPL36, ATG14, OPY1, HSL7, BMT2, RTC2, YSW1, UBS1, TYR1, POP7, PEX32, FZO1, DTR1, MSI1, PGI1, FTH1, MET8, PBP2,
DAD3, ARC40, SPO23, MTC4, RCF3, RGD1, YPT10, TSC10, MRPL37, BIT2, MRPL27, APE3, BSD2, YBR292C, VBA2, MAL33, MAL31, GEX1, KAR4, SPB1, SPS22, POF1, NFS1, GBP2, SGF29,
YCL001W-B, CDC10, SRD1, RIM1, SNT1, ELO2, RRP43, YCR043C, PER1, RRT12, IMG1, CTR86, SED4, RSA4, YCR085W, CSM1, YCR087C-A, CDC50, ADY3, PHO13, YPD1, PTP1, HO, YDL218W, GDH2,
PRR2, NHP2, YDL186W, CDC36, CLB3, UBP1, IWR1, YDL114W, ATG20, QRI1, NUR1, ASM4, THI3, MRK1, RXT3, AHK1, PEX19, TSR1, PSA1, LHP1, KNH1, MRP10, MPS1, DIA3, GPM2,
APC11, PTC1, RMD1, RSM10, YDR042C, UBC5, RRG1, RTR2, RAD55, GIS1, YDR102C, STE5, SPO71, ARP10, PDS1, YDR114C, MRX14, TMA64, APC4, SWI5, EKI1, KGD2, NUM1, CTH1, SSY1,
CDC37, HMO1, RSM24, UBC1, CSN9, PLP1, HST4, MSS116, REF2, CAB5, RAV2, MSS4, SPR28, MFB1, YDR222W, PEX5, VHS1, YDR248C, MET32, SWM1, DIN7, CCC2, DON1, PMP3, PHM6,
MHR1, SUR2, RSC3, HNT2, TFB1, HIM1, UTP4, YSP2, GPI8, IRC3, RQC1, YDR338C, FCF1, CNL1, TFC6, DXO1, CTS2, RGA2, SDH6, ARO10, SXM1, DIT2, DIT1, MRP20, PDR15,
THI74, YDR444W, UTP6, GUK1, TOM1, TFB3, YDR476C, SNM1, PEX29, DIG2, RIB3, PKH1, MZM1, PUF6, LCD1, SPG3, GNP1, EMI2, SPS2, SPS1, AGE1, RBA50, HSP31, CIN8, PCM1,
SDD1, HAT2, POL5, VMA3, YEL023C, TIM9, GTT3, NPP2, VAC8, YEA4, GIM4, PMI40, NTF2, BUD25, SPC25, ISC1, GAL83, SMB1, ZRG8, EDC2, PHM8, KRE29, MXR1, SPO73, RSM18,
HIS1, FCY2, ICL1, MOT2, ARG56, VTC1, ALD5, YER076C, LDM1, SBH1, DOT6, PTC2, IES5, TSC11, SHC1, UBC6, MAM1, GLE2, SPR6, SCS2, SAK1, PMD1, GLC7, PEA2, OXA1,
BEM2, PAB1, DNF1, CCA1, BMH1, ISC10, FMP10, FAU1, YFL066C, SWP82, FET5, YFL040W, YPT1, HAC1, EPL1, FRS2, SMX2, GNA1, YFL015C, YFL012W, HXT10, AUA1, SAD1, DCV1, YFR012W-A,
PES4, CDC14, RRT5, YFR035C, CDC26, OSW7, KGD4, HXK2, PDE1, TAN1, EMC4, YGL230C, CLG1, VAM7, NCS6, YPT32, POX1, YGL193C, GTS1, ATG1, ROK1, SPO74, SUT1, RCK1, ARO2,
RRT6, ROG1, YGL138C, SCS3, NAB2, GPG1, CDC20, SPC105, DBP3, SDS23, TIF4632, RIM8, PNC1, CKB1, KAP122, BIL2, CDH1, GSC2, ACB1, ORM1, MTE1, NQM1, YGR050C, MUP1, PEF1,
SPR3, COX18, GID10, UPF3, PRP38, CTT1, ESP1, SRB5, CLB1, CLB6, CLD1, YGR111W, TPO2, RTS3, GTR2, YGR164W, OKP1, TYS1, SKI6, FYV8, PCT1, AMA1, KEL2, MPC3, CPD1,
BUD32, YGR266W, FOL2, EFG1, YGR273C, TAF1, RNH70, IMA1, YHL050C, ARN2, WSC4, SNF6, YHL017W, YHL012W, PRS3, OSH7, TDA3, YHR020W, YHR033W, PIH1, BRL1, PUT2, YHK8, CIC1, PCL5,
LRP1, HXT5, PAL2, BIG1, SBE22, BZZ1, DMA1, EPT1, NDT80, FUR1, CHS7, CRP1, PEX28, MTC6, MPC2, CDC23, THP2, FMO1, ROF1, OYE2, SVP26, RGD3, GND1, SSP1, PFS1,
AIM46, FLO5, YHR218W, SOA1, BNR1, RRD1, ATG32, REV7, KGD1, RHO3, PRM5, POR2, SDP1, HOS4, COX5B, MOB1, SHQ1, DPH1, SGA1, FMC1, BMT5, THS1, RCI37, SER33, YIL067C,
FIS1, YIL060W, YIL055C, NEO1, SYG1, PIG2, NOT3, PRM2, EST3, INP51, DJP1, SQT1, GAT4, DAL4, GTT1, OPT1, PEX2, PHO90, JJJ2, PIR5, SSY5, FBP26, IDS2, RPB4, PHO86,
PAM16, TPH3, MAD3, CTK2, COX16, MRX12, SUI2, RAD26, HUL4, MLO127, MNN14, CCT5, STE18, EMC2, GRR1, JSN1, YJR098C, YUH1, AIM25, LIH1, YMR1, JHD2, RSF2, MET5, IPA1,
BAT2, MCH2, URA1, CBT1, EAP1, PEX1, YKT6, CNB1, HYM1, FAT3, LST4, NNK1, MRPL38, KKQ8, MRP49, APE2, LTV1, MRP8, MRPL31, RCI50, SRP21, YKL107W, GFA1, HSL1, YPF1,
CWP1, YJU3, MNR2, YKL063C, CSE4, MMO1, SPC42, VPS24, IXR1, GPX1, SKA1, CDC16, BYE1, AUR1, PAP1, OSH6, ECM9, MEH1, YKR015C, IRS4, SPO14, YKR032W, DID2, CCP1, ECM4,
MRPL20, TGL4, PCK1, UBP11, BAS1, SKG1, SIR1, GEX2, YLL067C, YLL066C, MMP1, FRE6, IRC19, YLL032C, GPI13, FRA1, HIF1, SPA2, YEH1, DRS1, MMM1, SPO75, ORC3, YLR012C, GAT3,
PML1, POM34, AAT2, YLR030W, YLR031W, STU2, MLO50, OSW2, SPT8, LAM6, RFU1, RAX2, SUL2, NYV1, GIS3, IOC2, ICT1, MIM2, ERG27, APC9, YLR111W, YLR112W, APC2, ZRT2, ACE2,
YLR177W, PEX13, NMT1, PWP1, NOP56, HMX1, PNP1, CLB4, CRR1, FRE1, CCC1, BUR2, ADY4, CDC42, FAR10, MAP1, ERF2, HSP60, YPT6, NEJ1, PDR8, CMG1, MCM5, SMD2, NNT1,
COQ11, SEC72, CDA1, CDA2, IMH1, ATG39, SPH1, CDC3, PEX30, SPO77, FKS1, GAS2, ATG33, MDM30, ROM2, ELO3, CSR1, YLR419W, TDA5, DIF1, YRF1-4, YML133C, ERO1, YML119W, NGL3,
NAB6, CUE4, RPM2, SMA2, ORC1, MFT1, PIF1, PRM6, CGI121, AMD1, SRC1, YML6, CDC5, SPO20, PEX9, PEX12, NUP116, STV1, RNA14, TVP18, ABF2, SDD2, SEC14, YMR082C, ADH3,
YMR085W, FOL3, YMR114C, MGR3, SHH3, YMR122C, PKR1, STO1, DLT1, POM152, TIF34, MRPS8, EAR1, HOT1, DDR48, SPT21, CTL1, ADD37, MRPS17, MRPL24, ROT1, RAD14, ZRC1, MLO1, YMR253C,
YMR254C, PET111, ROY1, SCS7, PRC1, ELP6, TGL3, DIA1, YMR316C-A, LEM3, KRE1, ABH1, HXT14, CAF40, MRPL10, POP3, CAF120, ALP1, PDR17, ATX1, SLA2, ATG2, KEX2, CNM67, ATG4,
SSU72, ALG9, PPN2, SPS18, KAR1, APC1, PSD1, ASI2, YCK2, GIM3, LSM7, NRK1, TEP1, TOM70, DMA2, DBP2, MET4, RPS7B, YNL095C, RHO2, SAL1, EOS1, LAT1, TOM7, VAC7,
MSG5, YIP3, BDP1, YNL034W, YNL033W, SAM50, SSN8, YNL019C, YNL018C, HEF3, ATG3, PRP2, YNR014W, TIM23, RCF2, SNF12, MPP6, SEC12, SOL1, ZRG17, HOL1, BIO4, AIF1, PSF3, MED7,
GAS4, YOL131W, ALR1, MDY2, SHR5, NDJ1, YPQ1, SPO21, ADH1, PHM7, NUF2, HST1, DDR2, LDS2, PSK2, NOP12, LAG2, YOL024W, IFM1, TSR4, IRC10, YOL014W, HTZ1, IZH2, RRP6,
TIR2, HSP10, HMS1, EXO1, SGT1, ASE1, YNG1, SGO1, DIA2, TGL5, VPS21, PTC5, TMA46, CMR2, KTR1, CEX1, TRS33, LEO1, ATG40, NFI1, ALE1, DCI1, SER1, TUF1, MSB1,
SPR1, STE4, SAS5, SPR2, KIN4, MET7, SSP2, PUS7, APC5, CLP1, TUM1, OSW1, TRE2, DSE3, HRK1, HEM4, RFM1, YOR283W, HUA2, RDL2, RRP36, RAX1, YOR302W, CPA1, ISW2,
SPS4, PRO2, MYO2, SNC2, YOR338W, UBC11, RPA43, PUT4, GDS1, YOR365C, NUD1, SAM3, PLC1, SRP68, IQG1, SSO1, CBP3, TYW1, HRR25, RSA1, PRM3, PPQ1, CBC2, DAP1, MEX67,
REV3, AIM44, PEP4, PRP46, ATG5, PPT2, SPO19, HHO1, SPC29, MRP51, YPL113C, PEX25, ELP4, GRX5, DIG1, ELC1, PMA2, YFS1, SRL4, SVL3, SMA1, ECM23, SDD4, YPR027C, GLN1,
NHP6A, YPR053C, SMK1, YPR078C, MRL1, RDS3, MRPL51, ISR1, RPC40, CLB5, TAZ1, KAR3, PIN3, KRE6, SGV1, RHO1, BDH2, GCV3, PTA1, DRS2, CCR4, LDS1, TFC3, SWD1, YBL113C,
YBL111C, ECM21, MRX3, CDC27, NUP170, ATG8, SSA3, YBL071C, SAS3, PIN4, SEC17, FUI1, MRPL16, HAP3, LAA2, ALK2, GAL7, OLA1, SCO1, GIP1, REG2, RFS1, YRO2, YBR062C, CNM1,
TAT1, ALG14, HSP26, ECM8, SLM4, KHA1, SRS2, PRY3, UTP18, YJL068C, COA3, GYP6, YJL043W, LOH1, IRC18, YDR246W-A, IMP21, SNR11, YIL046W-A, CMI7, YLR285C-A, DPA10, YMR001C-A, VMA9, DGR1,
SLO1, YOL097W-A, MIP6, YOR032W-A, SPO24, TRT2, SNR34, SNR43, SUP17, YGR161W-C, YOR192C-C, YNCC0001C, YNCH0010C, YNCO0031W, YNCD0005C, YNCH0016C, RNA170, SCR1, YBL100W-C, ICR1, PWR1, WIP1, MEO1, RDT1, MIN7,
YCL048W-A, YDL007C-A, CMI8, YJR107C-A

RNA-seq analysis - WT vs TF Deletion (indirect evidence; PMID 37490041). Strain FW1511. Condition: 6 h: RNA-seq performed under sporulation conditions in SK1 background. Overnight YPD cultures diluted to OD600 0.5 in pre-sporulation medium (SPS: 0.5% yeast extract, 1% peptone, 0.17% YNB, 1% potassium acetate, 0.5% ammonium sulfate, 1% glucose) for 16-18 h at 30°C. Washed and transferred to 1% potassium acetate (SPO medium) at OD600 1.9. Samples collected at 6 h post-transfer to SPO. Genes positively regulated (835):
SEO1, CYC8, RAD16, MRPL36, YBR138C, YSW1, RIB7, CDC28, EXO5, POP7, PEX32, UMP1, DTR1, YBR184W, MSI1, FTH1, PYC2, PBP2, ARC40, SPO23, MTC4, RCF3, YBR259W, RGD1, YPT10,
MRPL37, RIF1, MRPL27, SSH1, BSD2, GEX1, MIC10, KAR4, APA1, SPS22, POF1, PDI1, YCL021W-A, GBP2, SGF29, YCL001W-B, CDC10, MRPL32, SRD1, RIM1, RRP43, RRT12, IMG1, SED4, PAT1,
CSM1, OCA4, ADY3, PHO13, WHI4, GDH2, YDL186W, INH1, YDL177C, DHH1, CLB3, MSH5, UBP1, IWR1, YDL114W, ATG20, QRI1, THI3, MRK1, AHK1, BDF2, PSA1, LHP1, KNH1, MPS1,
YDL009C, APC11, ENA1, RSM10, YDR042C, CDC34, UBC5, RRG1, RTR2, UBC13, GIS1, YDR102C, STE5, SPO71, TMS1, ARP10, FOB1, ALT2, PDS1, YDR114C, MRX14, TMA64, APC4, EKI1, KGD2,
CTH1, SSY1, CDC37, SUP35, ARG82, UBC1, SDH4, HST4, REF2, CAB5, CBS2, SPR28, MFB1, SIR4, PRP42, SWM1, DIN7, DON1, PHM6, MRX10, ZIP1, MGP12, HIM1, YSP2, GPI8,
HXT3, SVF1, SPC110, CNL1, EAF1, TFC6, SEM1, CTS2, PHO92, BCS1, ARO10, COI1, DIT2, MRP20, PDR15, ADE8, THI74, ECM11, UTP6, GUK1, YDR476C, DIG2, SPG3, GNP1, SLF1,
EMI2, SPS2, SPS1, SNA2, QCR7, YRF1-1, YEL073C, HXT13, CIN8, PCM1, RAD23, YEL023C, GTT3, NPP2, SPC25, GAL83, ZRG8, EDC2, PHM8, KRE29, ACA1, SPO73, RSM18, HIS1, ARG56,
SER3, LDM1, DOT6, PUP3, SSA4, NUP157, MAM1, GLE2, SPR6, SCS2, YCK3, PMD1, GLC7, LSM5, SPT15, PEA2, OXA1, BEM2, CHD1, PAB1, DNF1, CCA1, GRX4, BMH1, ISC10,
FMP10, FAU1, YFL066C, SWP82, FET5, YFL040W, YPT1, TUB2, HAC1, AGX1, CAK1, EPL1, FRS2, SMX2, GNA1, YFL012W, HXT10, DCV1, YFR012W-A, CSS2, PES4, CDC14, RRT5, RPL29, QCR6,
CDC26, KGD4, ZIP2, PDE1, TAN1, EMC4, YGL230C, CLG1, VAM7, NCS6, YPT32, KEX1, ATG1, MPT5, ROK1, SPO74, SUT1, RCK1, RRT6, ROG1, MRF1, YGL138C, RSM23, NAB2, YGL118C,
CDC20, TOS8, GUP1, YGL081W, KAP122, BIL2, PUF4, CDH1, EAT1, GSC2, ACB1, ORM1, TAM41, MCO32, PEF1, SPR3, ERG25, UPF3, CTT1, PRP31, ASK10, CLB1, CLB6, CLD1, YGR111W,
YGR122W, TPO2, PTI1, RTS3, YGR164W, MRPS35, OKP1, TYS1, SKI6, FYV8, YPP1, PCT1, RSM27, MRPL9, AZR1, AMA1, SMI1, MPC3, PUP2, YGR266W, YTA7, EFG1, YGR273C, RNH70, IMA1,
WSC4, YHL026C, YHL012W, DED81, YHR020W, YHR033W, PIH1, PUT2, CPR2, YNG2, BIG1, COX23, TOM71, EPT1, NDT80, FUR1, WSS1, ARO9, CRP1, PEX28, MTC6, SPO12, SOL3, DNA2, CDC23,
THP2, FMO1, ROF1, OYE2, RGD3, GND1, SSP1, PFS1, KOG1, FLO5, BNR1, RRD1, ATG32, NDC80, REV7, TPM2, KGD1, SDP1, HOS4, SHQ1, DPH1, SGA1, FMC1, RPN2, SER33,
YIL067C, YIL060W, RGI2, NEO1, PIG2, PRM2, DJP1, GAT4, DAL4, OPT1, JJJ2, PIR5, CIS3, FBP26, IDS2, YUR1, IME2, SET4, CHS6, CCT3, VTC4, CTK2, SUI2, RAD26, HUL4,
YJR084W, STE18, GRR1, YUH1, AIM25, ECM27, LIH1, YMR1, JHD2, TIM8, IML1, BAT2, DAN4, MPH3, MCH2, EAP1, CNB1, HYM1, LST4, NNK1, KKQ8, MRP49, APE2, MRP8, MRPL31,
RCI50, SRP21, DGR2, HAP4, GFA1, YPF1, CWP1, MDH1, DHR2, MNR2, YKL063C, SPC42, VPS24, GPX1, CDC16, YKR005C, YKR015C, IRS4, SPO14, YKR032W, YKR041W, CCP1, VPS501, DAD2, HBS1,
TGL4, PCK1, UBP11, SKG1, SIR1, GEX2, YLL067C, YLL066C, FRE6, RNP1, FPS1, UBI4, IRC19, YLL032C, GPI13, FRA1, PUF3, YEH1, DRS1, MMM1, SPO75, ORC3, YLR012C, GAT3, POM34,
AAT2, YLR031W, COX12, STU2, MLO50, OSW2, LAM6, RAX2, SUL2, NYV1, GIS3, IOC2, ICT1, MIM2, ERG27, APC9, YLR111W, YLR112W, APC2, USB1, CKI1, NHA1, ASP3-1, YLR162W, MAS1,
NMT1, HMX1, PNP1, CLB4, CRR1, FRE1, CCC1, UCC1, BUR2, ADY4, CDC42, FAR10, MAP1, ERF2, RCK2, LCB5, PDR8, CMG1, NNT1, COQ11, SEC72, CDA1, CDA2, IMH1, ATG39,
CDC3, PEX30, TMA10, SPO77, GAS2, ATG33, MDM30, ELO3, CST9, SKI2, YLR419W, SEN1, DIF1, GMC2, ERO1, TUB3, YML119W, VPS9, GIM5, RPM2, TUB1, ATP18, BET5, SMA2, ORC1,
MFT1, PIF1, HUG1, PRM6, CGI121, AMD1, SRC1, YML6, CDC5, BUD22, SPO20, PEX9, RSF1, NUP116, TVP18, ABF2, SDD2, SEC14, MGR3, YMR122C, STO1, NDE1, TIF34, HOT1, ADD37,
HSC82, MRPS17, MRPL24, MGL2, ZRC1, RKR1, MLO1, YMR253C, YMR254C, COX7, TIF11, SCS7, LCB1, ELP6, TGL3, DIA1, ABH1, HXT14, ALP1, PDR17, ATX1, RTC4, CNM67, ATG4, SSU72,
PPN2, SPS18, SLZ1, YNL193W, SRP1, KAR1, NPR1, APC1, PSD1, YCK2, PGA2, YNL143C, NAM9, NRK1, TEP1, TOM70, DBP2, EOS1, MKS1, LAT1, TOM7, VAC7, MSG5, COX5A, YIP3,
YNL034W, YNL033W, SAM50, YNL019C, YNL018C, HEF3, ATG3, LRO1, NRM1, YNR014W, RCF2, MPP6, SEC12, SOL1, ZRG17, NOG2, CSS3, ZPS1, MED7, GAS4, HRP1, MDY2, SHR5, NDJ1, ITR2,
SPO21, NUF2, HST1, RTG1, MET22, RRT8, LDS2, NTG2, LAG2, YOL024W, IFM1, IRC10, YOL014W, HTZ1, TIR2, YOR019W, HSP10, HST3, DFG16, HMS1, EXO1, TMC1, SGT1, ASE1, SGO1,
WHI5, VPS21, PTC5, TMA46, UBP2, LSC1, ATG40, PNS1, TUF1, SPR1, STE4, SPR2, WTM2, MET7, SSP2, PUS7, APC5, CLP1, TUM1, OSW1, TRE2, HNT3, RPN8, HRK1, HEM4,
RFM1, RDL2, RRP36, TIM18, MUM3, RAX1, YOR302W, ISW2, SPS4, GNT1, MYO2, SNC2, YOR338W, UBC11, RPA43, GDS1, PDE2, YOR365C, NDD1, FRE5, PLC1, ACM1, FUM1, BBP1, VIK1,
SSO1, CBP3, HRR25, RSA1, PRM3, MRN1, PPQ1, CBC2, SPT14, MRX4, REV3, CDC60, AIM44, ATG5, SPO19, HHO1, SPC29, MEI5, YPL113C, GDE1, FMP30, UBP16, MUK1, SSN3, YFS1,
SRL4, SVL3, SMA1, RMI1, ECM23, AEP3, AGC1, SDD4, CCL1, YPR027C, NHP6A, SMK1, JID1, YPR078C, MRL1, RDS3, PRE2, ISR1, YTH1, DBF20, CLB5, AXL1, TAZ1, KAR3, KRE6,
SGV1, RHO1, CSA1, PRP4, AI5_BETA, SNR86, OLI1, Q0255, BDH2, GCV3, PTA1, DRS2, LDS1, CDC15, MIX23, ATP1, BRN1, CDC27, YEL1, SEC17, POL12, PET9, HAP3, ACH1, LAA2,
